Dynamic Modeling and Analysis of the Cross-Talk between Insulin/AKT and MAPK/ERK Signaling Pathways
Dynamic Modeling and Analysis of the Cross-Talk between Insulin/AKT and MAPK/ERK Signaling Pathways. Yaman Arkun. PLoS One. 2016;11(3):e0149684. PMC4773096, F1

. Pathway Structure of Insulin-MAPK/ERK Interactions.

Candidate Homo sapiens genes, from OCR of the figure and alias matching: PTEN, GRB2, MTOR, PDK1, RHEB, TSC1
